Pathway figure: Carcinoid Crisis: A Misunderstood and Unrecognized Oncological Emergency
Paper: Carcinoid Crisis: A Misunderstood and Unrecognized Oncological Emergency. Camilla Bardasi, et al. Cancers (Basel). 2022 Feb;14(3):662. PMC8833591, F1

Caption: Tryptophan metabolic pathway.
